Reaction: 1'-hydroxy-gamma-carotene (MNXM5397) = 1'-hydroxytorulene (MNXM5398)
Not balanced or not checked.
Compounds:
- 1'-hydroxy-gamma-carotene (MNXM5397; chebi:80133), C40H58O, charge 0, SMILES CC1=C(/C=C/C(C)=C/C=C/C(C)=C/C=C/C=C(C)/C=C/C=C(C)/C=C/C=C(\C)CCCC(C)(C)O)C(C)(C)CCC1
- 1'-hydroxytorulene (MNXM5398; chebi:80134), C40H56O, charge 0, SMILES CC1=C(/C=C/C(C)=C/C=C/C(C)=C/C=C/C=C(C)/C=C/C=C(C)/C=C/C=C(C)/C=C/CC(C)(C)O)C(C)(C)CCC1

The same reaction in each source database:
- KEGG: 1'-Hydroxy-gamma-carotene <=> 1'-Hydroxytorulene
- ModelSEED: 1'-Hydroxy-gamma-carotene = 2 H+ + Myxocoxanthin

Names: R07517
EC numbers: 1.14.99.-
Source identifiers: KEGG R07517, ModelSEED rxn07348
MetaNetX MNXR111138
